Demecolcine
Rattus norvegicus, Comparative Toxicogenomics Database, MeSH D003703

Demecolcine affects the localization of protein:
- Rad51 (PMID 9885240)

Effects on cell and tissue processes:
- Demecolcine results in increased negative regulation of mitotic cell cycle, in Fibroblasts, Cell Line (PMID 9885240)
